Reaction: FMNH2 (MNXM1107623) + H(+) (MNXM1) + octanal (MNXM2705) + O2 (MNXM735438) = FMN (MNXM1364147) + octanoate (MNXM750) + H2O (WATER)
Mass and charge balanced.
Compounds:
- FMNH2 (MNXM1107623; chebi:57618), C17H21N4O9P, charge -2, SMILES CC1=C(C)C=C2C(=C1)NC1=C(NC(=O)NC1=O)N2C[C@H](O)[C@H](O)[C@H](O)COP(=O)([O-])[O-]
- H(+) (MNXM1; mnx:PROTON), H, charge 1, SMILES [H+]
- octanal (MNXM2705; chebi:17935), C8H16O, charge 0, SMILES CCCCCCCC=O
- O2 (MNXM735438; chebi:15379), O2, charge 0, SMILES O=O
- FMN (MNXM1364147; chebi:17621), C17H21N4O9P, charge 0, SMILES CC1=C(C)C=C2C(=C1)N=C1C(=O)NC(=O)N=C1N2C[C@H](O)[C@H](O)[C@H](O)COP(=O)(O)O
- octanoate (MNXM750; chebi:25646), C8H15O2, charge -1, SMILES CCCCCCCC(=O)[O-]
- H2O (WATER; mnx:WATER), H2O, charge 0, SMILES [H]O[H]

The same reaction in each source database:
- ModelSEED: O2 + 1-Octanal + FMNH2 = H2O + FMN + H+ + octanoate

Names: octanal monooxygenase (fmn-linked); ALKANAL-MONOOXYGENASE-(FMN-LINKED)-RXN

Source identifiers: ModelSEED rxn12232
MetaNetX MNXR136827
